TPK1 role in nuclear import of NEJ1 & LIF1 during NHEJ
Organism: Saccharomyces cerevisiae S288C
Type: Gene Ontology causal activity model
Gene products: LIF1, NEJ1, TPK1

Activities:
1. cAMP-dependent protein kinase activity, enabled by TPK1 [PMID 34244791]
   input: NEJ1 [PMID 34244791]
   part of: peptidyl-serine phosphorylation (part of protein import into nucleus (input NEJ1; input LIF1); input NEJ1) [PMID 34244791]